PI3K (PW064767)

Organism: Homo sapiens
Category: Signaling

Summary:
Activation of different types of RTKs leads to the activation of PI3K. This causes the conversion of PIP2 to PIP3 at the plasma membrane. Inactive AKT translocate from the cytoplasm to the plasma membrane where PIP3 binds AKT, leading to activation of AKT by phosphorylation by PDK1 and mTOR. The arrows and the bars represent activation and inhibition of the following proteins, respectively.

Proteins:
Phosphatidylinositol 3-kinase regulatory subunit alpha (PIK3R1, P27986); Phosphatidylinositol 3-kinase regulatory subunit beta (PIK3R2, O00459); Phosphatidylinositol 3-kinase regulatory subunit gamma (PIK3R3, Q92569); RAC-alpha serine/threonine-protein kinase (AKT1, P31749); RAC-beta serine/threonine-protein kinase (AKT2, P31751); RAC-gamma serine/threonine-protein kinase (AKT3, Q9Y243)